RhoA/ROCK-YAP/TAZ Axis Regulates the Fibrotic Activity in Dexamethasone-Treated Human Trabecular Meshwork Cells
RhoA/ROCK-YAP/TAZ Axis Regulates the Fibrotic Activity in Dexamethasone-Treated Human Trabecular Meshwork Cells. Zhicheng Liu, et al. Front Mol Biosci. 2021;8:728932. PMC8450533, F5

Visualization of the TGF-β pathway and Focal adhesion (A) The TGF-β pathway (B) Focal adhesion. The red box indicated that these two signaling pathways passed through RhoA/ROCK.

Text mining of the figure suggests these Homo sapiens genes: FMOD, THSD4, IFNG, TNF, NODAL, HJV, RGMB, BAMBI, SHE, DAXX, SMURF2, SMURF1, RHOA, SMAD6, SMAD7, SMAD2, SMAD3, CUL1, SKP1, SMAD4, ILK, VASP, E2F4, BAD
